Relations of Homo sapiens CEACAM3 in Comparative Toxicogenomics Database, through Pathway Commons
This database curates links between chemicals and genes. Its gene-to-gene pairs are inferred by rule, often only because both genes are linked to the same chemical, so the cited papers may not show a direct effect.

CEACAM3 has its expression controlled by ESR1 [PMID 15223131].
CEACAM3 is affected by 17beta-estradiol [PMID 15223131]; 3-methylcholanthrene [PMID 20348232]; CGP 52608 [PMID 28238834]; aflatoxin B1 [PMID 27153756]; aldehyde [PMID 25014914]; all-trans-retinoic acid [PMID 33167477]; benzo[a]pyrene [PMID 27901495]; bis(2-ethylhexyl) phthalate [PMID 31163220]; bisphenol A [PMID 15223131, 25181051, 32028606]; butanal [PMID 26079696]; carmustine [PMID 15980968]; copper(II) sulfate [PMID 19549813]; methotrexate [PMID 17400583]; paracetamol [PMID 26690555]; pentanal [PMID 26079696]; silicon dioxide [PMID 25895662]; sodium arsenite [PMID 28589171, 29301061, 37682722].
CEACAM3 is in a complex with AHR; RORA.